# RHOU
Organism: Homo sapiens
Identifier: Q7L0Q8
Protein name: Rho-related GTP-binding protein RhoU

Regulation collected from pathway and interaction resources:
PAK1 (Serine/threonine-protein kinase PAK 1) acts on RHOU [Adhesome, HINT, HPRD, PhosphoPoint, SPIKE; PMID 14521508, 15350535, 15556869, 18086875, 26598620]
GRB2 (Growth factor receptor-bound protein 2) activates RHOU [Adhesome, HPRD, SPIKE, Wang; PMID 15556869]
SRC (Proto-oncogene tyrosine-protein kinase Src) inhibits RHOU [PhosphoSite, SIGNOR, iPTMnet; PMID 20547754]
TRIM28 (Transcription intermediary factor 1-beta) regulates transcription of RHOU [PAZAR; PMID 17542650]
hsa-miR-126 targets the mRNA of RHOU [miRTarBase; PMID 23811937]
Phosphorylation at Tyr254 by SRC [PhosphoSite, SIGNOR; PMID 20547754]
Binding partners, no direction known: NCK1 [HPRD, SPIKE; PMID 15556869]; NCK2 [Adhesome, HINT, IntAct, Lit-BM-17; PMID 15350535, 16752908, 18086875]; PLCG1 [Adhesome, HPRD, SPIKE; PMID 15556869]; PTK2 [Adhesome, SPIKE; PMID 18086875]; PTK2B [Adhesome, Lit-BM-17, SPIKE; PMID 18086875]

Intercellular roles and location: intracellular, plasma membrane